Uridine Monophosphate
Mus musculus, Comparative Toxicogenomics Database, MeSH D014542

Effects on cell and tissue processes:
- [2-chloroethyl ethyl sulfide affects metabolic process] which results in increased abundance of Uridine Monophosphate, in Plasma (PMID 34534560)
- [triptolide affects regulation of metabolic process] which results in decreased abundance of Uridine Monophosphate, in Liver (PMID 32835833)
